microcystin synthetase protein McyG
KEGG ortholog K16127
Symbol: mcyG

Pathways:
- Nonribosomal peptide structures (map01054)

Functional classification:
- KEGG Orthology (KO) > Brite Hierarchies > Protein families: metabolism > Polyketide biosynthesis proteins
- Polyketide biosynthesis proteins > Polyketide synthase (PKS) > PKS-NRPS hybrid > Bacterial type (modular) > Microcystin synthetase

References:
- Tillett D et al. Structural organization of microcystin biosynthesis in Microcystis aeruginosa PCC7806: an integrated peptide-polyketide synthetase system. Chem Biol 7:753-64 (2000) doi:10.1016/S1074-5521(00)00021-1
